One subsystem of iLB1027_lipid, a genome-scale metabolic model of Phaeodactylum tricornutum CCAP 1055/1: 16 reactions and 12 genes.

1. 4-amino-2-methyl-5-phosphomethylpyrimidine synthetase
   5-amino-1-(5-phospho-D-ribosyl)imidazole + S-Adenosyl-L-methionine → 4-Amino-2-methyl-5-phosphomethylpyrimidine + Carbon monoxide + 5'-Deoxyadenosine + Formate + 2 H+ + L-Methionine  (chloroplast)
   Genes: PHATRDRAFT_38085

2. Phosphomethylpyrimidine kinase, EC 2.7.4.7
   4-Amino-2-methyl-5-phosphomethylpyrimidine + ATP → 2-Methyl-4-amino-5-hydroxymethylpyrimidine diphosphate + ADP  (chloroplast)
   Genes: PHATRDRAFT_47293

3. Thiamine-phosphate diphosphorylase, EC 2.5.1.3
   2-Methyl-4-amino-5-hydroxymethylpyrimidine diphosphate + 4-Methyl-5-[2-(phosphonooxy)ethyl]-1,3-thiazole-2-carboxylate + 2 H+ → CO2 + Diphosphate + Thiamin monophosphate  (chloroplast)
   Genes: PHATRDRAFT_47293

4. Thiamine-phosphate phosphohydrolase
   H2O + Thiamin monophosphate → Phosphate + Thiamin  (chloroplast)
   Genes: PHATRDRAFT_12331

5. Glycine oxidase (ThiO)
   Glycine + O2 → Hydrogen peroxide + Iminoglycine  (chloroplast)
   Genes: PHATRDRAFT_31544

6. Glycine oxidase
   H2O + Iminoglycine → Glyoxylate + Ammonium  (chloroplast)
   Genes: PHATRDRAFT_31544

7. 1-deoxy-D-xylulose 5-phosphate:thiol sulfurtransferase (ThiG)
   1-deoxy-D-xylulose 5-phosphate + Iminoglycine + Thiamine biosynthesis intermediate 5 → 2-[(2R,5Z)-2-Carboxy-4-methylthiazol-5(2H)-ylidene]ethyl phosphate + 2 H2O + H+ + Thiamine biosynthesis intermediate 1  (chloroplast)
   Genes: YP_874486_AT1

8. Thiazole tautomerase (TenI)
   2-[(2R,5Z)-2-Carboxy-4-methylthiazol-5(2H)-ylidene]ethyl phosphate → 4-Methyl-5-[2-(phosphonooxy)ethyl]-1,3-thiazole-2-carboxylate  (chloroplast)
   Genes: PHATRDRAFT_35691

9. ThiS adenylyltransferase sulfur carrier protein
   ATP + H+ + Thiamine biosynthesis intermediate 1 → Thiamine biosynthesis intermediate 4 + Diphosphate  (chloroplast)
   Genes: PHATRDRAFT_20318 and YP_874448_AT1

10. Thiamine biosynthesis protein ThiI
   Thiamine biosynthesis intermediate 4 + IscS with bound sulfur + NADPH → AMP + Thiamine biosynthesis intermediate 2 + NADP+ + Thiamine biosynthesis intermediate 5  (chloroplast)

11. Cysteine desulfurase, EC 4.4.1.1, 4.4.1.28, 4.4.1.8
   L-Cysteine + Thiamine biosynthesis intermediate 2 → L-Alanine + H+ + IscS with bound sulfur  (chloroplast)
   Genes: PHATRDRAFT_38946

12. Thiamine diphosphokinase, EC 2.7.6.2
   ATP + Thiamin → AMP + H+ + Thiamine diphosphate  (cytosol)
   Genes: PHATRDRAFT_5423
   MetaNetX MNXR138867

13. Thiamine diphosphate kinase, EC 2.7.6.2, 2.7.4.15
   ATP + Thiamine diphosphate → ADP + Thiamin triphosphate  (cytosol)
   Genes: PHATRDRAFT_5423
   Rhea 11243, 11240; KEGG R00616; MetaNetX MNXR104888

14. Thiamine-triphosphatase
   H2O + Thiamin triphosphate → H+ + Phosphate + Thiamine diphosphate  (chloroplast)
   Genes: PHATRDRAFT_37234

15. Aminopyrimidine aminohydrolase
   4-Amino-5-aminomethyl-2-methylpyrimidine + H2O → 4-Amino-5-hydroxymethyl-2-methylpyrimidine + Ammonium  (cytosol)
   Genes: PHATRDRAFT_34896

16. Thiaminase
   4-Amino-5-hydroxymethyl-2-methylpyrimidine + ATP → 4-Amino-2-methyl-5-phosphomethylpyrimidine + ADP + H+  (chloroplast)
   Genes: PHATRDRAFT_47293

Genes: PHATRDRAFT_38085, PHATRDRAFT_47293, PHATRDRAFT_38946, PHATRDRAFT_20318, YP_874448_AT1, PHATRDRAFT_31544, YP_874486_AT1, PHATRDRAFT_35691, PHATRDRAFT_12331, PHATRDRAFT_5423, PHATRDRAFT_37234, PHATRDRAFT_34896

Subsystem: Cofactor biosynthesis: Thiamine (B1)